Organism: Homo sapiens

Regulation collected from pathway and interaction resources:
- CEBPA (CCAAT/enhancer-binding protein alpha) induces transcription of [this gene product] [ExTRI, NTNU.Curated; PMID 9418879]

Intercellular roles and location: intracellular

Target: LNP1
Identifier: A1A4G5
Protein name: Leukemia NUP98 fusion partner 1